Ligand: ROMe
Type: synthetic organic

Targets:
- sphingosine kinase 2 [SPHK2] (inhibitor, inhibition, selective; pKi 4.8; human; PMID 21620961)
- sphingosine kinase 2 [SPHK2] (inhibitor, inhibition, selective; pIC50 4.6; human; PMID 21620961)